Cables1 (MGI:MGI:1927065)
GO-CAM causal activity model. Organism: Mus musculus.

Annotated activities:
- Cables1 acts causally upstream of or within nervous system development [mutant phenotype: PMID 10896159]
- Cables1 acts causally upstream of or within G1/S transition of mitotic cell cycle [author statement supported by traceable reference: PMID 10873625]
- Cables1 acts causally upstream of or within regulation of cell cycle [author statement supported by traceable reference: PMID 10873625]